ZNF230 (Homo sapiens): relations recorded in Comparative Toxicogenomics Database
This database curates links between chemicals and genes. Its gene-to-gene pairs are inferred by rule, often only because both genes are linked to the same chemical, so the cited papers may not show a direct effect.

ZNF230 is affected by 17beta-estradiol [PMID 31614463]; Arsenic [PMID 21291286]; CGP 52608 [PMID 28238834]; Copper [PMID 20971185]; atrazine [PMID 22378314]; benzo[a]pyrene [PMID 27901495]; bisphenol A [PMID 27685785]; cisplatin [PMID 27594783]; copper(II) sulfate [PMID 19549813]; formaldehyde [PMID 20655997, 27664576]; sunitinib [PMID 31533062]; testosterone [PMID 33359661]; testosterone undecanoate [PMID 19074003]; valproic acid [PMID 25979313]; vorinostat [PMID 27188386].
ZNF230 is in a complex with RORA.